MNXR195162: glycine hydroxymethyltransferase

Reaction: (6S)-5-formyl-5,6,7,8-tetrahydrofolate + holo-SHMT = Enzyme-ligand complex
Not balanced or not checked.
Compounds:
- (6S)-5-formyl-5,6,7,8-tetrahydrofolate (MNXM1091982; chebi:57457), C20H21N7O7, charge -2, SMILES NC1=NC2=C(C(=O)N1)N(C=O)[C@@H](CNC1=CC=C(C(=O)N[C@@H](CCC(=O)[O-])C(=O)[O-])C=C1)CN2
- holo-SHMT (MNXM1100181; sabiorkM:31069)
- Enzyme-ligand complex (MNXM162296; sabiorkM:29030)
EC numbers: 2.1.2.1 (glycine hydroxymethyltransferase)

The same reaction in each source database:
- SABIO-RK 15778: 5-Formyltetrahydrofolate + holo-SHMT = Enzyme-ligand complex
